MNXR121528: type 1 galactoside alpha-(1,2)-fucosyltransferase

Reaction: GDP + an H type 5 histo-blood group antigen = GDP-beta-L-fucose + a type 5 histo-blood group antigen precursor disaccharide
Not balanced or not checked.
Compounds:
- GDP (MNXM1103285; chebi:58189), C10H12N5O11P2, charge -3, SMILES NC1=NC2=C(N=CN2[C@@H]2O[C@H](COP(=O)([O-])OP(=O)([O-])[O-])[C@@H](O)[C@H]2O)C(=O)N1
- an H type 5 histo-blood group antigen (MNXM167017; metacycM:Type-5-H-Antigen), C18H31O15*, charge 0, SMILES [*]O[C@@H]1O[C@H](CO)[C@H](O)[C@H](O[C@@H]2O[C@H](CO)[C@H](O)[C@H](O)[C@H]2O[C@@H]2O[C@@H](C)[C@@H](O)[C@@H](O)[C@@H]2O)[C@H]1O
- GDP-beta-L-fucose (MNXM1364176; chebi:57273), C16H23N5O15P2, charge -2, SMILES C[C@@H]1O[C@H](OP(=O)([O-])OP(=O)([O-])OC[C@H]2O[C@@H](N3C=NC4=C3N=C(N)NC4=O)[C@H](O)[C@@H]2O)[C@@H](O)[C@H](O)[C@@H]1O
- a type 5 histo-blood group antigen precursor disaccharide (MNXM166833; metacycM:beta-Gal-13-beta-Gal-R), C12H21O11*, charge 0, SMILES [*]O[C@@H]1O[C@H](CO)[C@H](O)[C@H](O[C@@H]2O[C@H](CO)[C@H](O)[C@H](O)[C@H]2O)[C@H]1O
EC numbers: 2.4.1.69 (type 1 galactoside alpha-(1,2)-fucosyltransferase)

The same reaction in each source database:
- MetaCyc RXN-18239: GDP-beta-L-fucose + a type 5 histo-blood group antigen precursor disaccharide => an H type 5 histo-blood group antigen + GDP + H+
- ModelSEED rxn41447: GDP-beta-L-fucose + beta-Gal-13-beta-Gal-R = GDP + Type-5-H-Antigen
